Organism: Clostridium perfringens ATCC 13124
Source: RegPrecise 3
Regulator type: RNA regulatory element
Size: 2 genes in 2 operons
Method: comparative genomics reconstruction; positions are relative to the first gene's start codon

Regulated operons:
- CD2797. Element: TAATATATTGGCAAA... at -282 (score 70.7). Genes: CD2797 (CPF_1073): hypothetical protein.
- CD2797. Element: TTAAAAAAATGGGCA... at -227 (score 68). Genes: CD2797 (CPF_1489): hypothetical protein.

Regulon: GEMM_RNA_motif regulon
Biological process: Second messenger response
Effector: Cyclic diguanylate
Regulator family: RF01051
Regulog: GEMM_RNA_motif - Clostridiaceae
